Major metabolic pathways (the Wood Ljungdahl pathway, the TCA cycle, the pyruvate metabolism) and carbon transition identified in P7 strain
Deciphering Clostridium metabolism and its responses to bioreactor mass transfer during syngas fermentation. Ni Wan, et al. Sci Rep. 2017;7:10090. PMC5577309, F3

Major metabolic pathways (the Wood Ljungdahl pathway, the TCA cycle, the pyruvate metabolism) and carbon transition identified in P7 strain. The cells were grown in basal medium containing Na13HCO3 with syngas (Test 3, Table ). Cells were harvested at day 6 and subjected to proteinogenic amino acids labelling analysis. Re-citrate synthase (marked as brown), pyruvate carboxylase (marked as blue), fumarate hydratase (Marked as green), and malate dehydrogenase (marked as red, malate → pyruvate + CO2) were annotated as the key enzymes for the TCA pathway. Embden–Meyerhof–Parnas pathway (EMP); phosphoenolpyruvate (PEP); ribulose 5-phosphate (Ru5P).
